Relations of Homo sapiens CACNA1C-IT3 in Comparative Toxicogenomics Database, through Pathway Commons

CACNA1C-IT3 is affected by Aflatoxin B2 alpha [PMID 30157460].